Ortholog: MICOS complex subunit MIC19
KEGG ortholog K17563
Symbol: CHCHD3

[Functional classification]
KEGG Orthology (KO) > Brite Hierarchies > Protein families: metabolism > Protein phosphatases and associated proteins
KEGG Orthology (KO) > Brite Hierarchies > Protein families: genetic information processing > Mitochondrial biogenesis
Protein phosphatases and associated proteins > Protein serine/threonine phosphatases > Phosphoprotein phosphatases (PPPs) > Protein phosphatase-1 > PP1-interacting proteins (PIPs)
Mitochondrial biogenesis > Mitochondrial protein import machinery > Inner mambrane > MICOS complex

[Genes in model organisms]
Homo sapiens (human): CHCHD3
Mus musculus (house mouse): Chchd3
Drosophila melanogaster (fruit fly): Chchd3
Rattus norvegicus (rat): Chchd3
Danio rerio (zebrafish): chchd3b, chchd3a

[References]
Alkhaja AK et al. MINOS1 is a conserved component of mitofilin complexes and required for mitochondrial function and cristae organization. Mol Biol Cell 23:247-57 (2012) PMID:22114354
Darshi M et al. ChChd3, an inner mitochondrial membrane protein, is essential for maintaining crista integrity and mitochondrial function. J Biol Chem 286:2918-32 (2011) PMID:21081504
